pim1 (ZFIN:ZDB-GENE-061013-139)
GO-CAM causal activity model. Organism: Danio rerio.

Annotated activities:
- pim1 acts causally upstream of or within optokinetic behavior [PMID 23300608]
- pim1 acts causally upstream of or within camera-type eye morphogenesis [PMID 23300608]